Organism: Saccharomyces cerevisiae S288C
Assembly: Heterohexamer

Components:
1. MCM3 (DNA replication licensing factor MCM3, UniProt P24279), 1 copy
2. MCM2 (DNA replication licensing factor MCM2, UniProt P29469), 1 copy
3. MCM5 (Minichromosome maintenance protein 5, UniProt P29496), 1 copy
4. MCM4 (DNA replication licensing factor MCM4, UniProt P30665), 1 copy
5. MCM7 (DNA replication licensing factor MCM7, UniProt P38132), 1 copy
6. MCM6 (DNA replication licensing factor MCM6, UniProt P53091), 1 copy

EC: 3.6.4.12
Rhea reactions: RHEA:13065
EMDB maps: EMD-5857
Evidence: physical interaction evidence used in manual assertion (ECO:0000353); intact:EBI-9551191
References: PMID 15108800, PMID 15928711

Complex: MCM complex
Complex Portal accession: CPX-2944
Also called: MCM2-7 heterohexamer; MCM2-7 complex; Minichromosome maintenance (Mcm) 2-7

Essential for 'once per cell cycle' DNA replication initiation and elongation in eukaryotic cells, associates with the origins of DNA replication to form part of the pre-replicative complex. Activation of the MCM complex at origins by cyclin-dependent kinases and the CDC7 protein kinase (P06243) leads to initiation of DNA synthesis. MCM2-7 complexes unwind the double stranded DNA at the origins, recruit DNA polymerases and initiate DNA synthesis.

Properties: Two single hexameric complexes are loaded onto double-stranded origin DNA to form a double hexameric ing-shaped, toroidal complex which uses ATP binding and hydrolysis to engage DNA within its central channel.. The MCM2-MCM5 interaction appears to be the gate that promotes the opening of the MCM2–7 complex. The isolated N-terminal domain of each subunit drives assembly into a head-to-head double hexamer, Forms ATPase active sites at clefts between dimer interfaces, with one subunit contributing the P loop (a series of loops connecting adjacent parallel beta-strands), while the adjoining subunit contributes the lid, positioned C terminal to the P-loop domain. The P loop contains motifs involved in binding ATP (Walker A box) and orienting the nucleophilic water molecule (Walker B box), while the lid domain contains arginine finger motifs that contact the gamma-phosphate of ATP but only dimers of 7:3 and 4:7 appear to be active. Two single hexameric complexes are loaded onto double-stranded origin DNA to form a double hexameric ing-shaped, toroidal complex which uses ATP binding and hydrolysis to engage DNA within its central channel.. The MCM2-MCM5 interaction appears to be the gate that promotes the opening of the MCM2–7 complex. The isolated N-terminal domain of each subunit drives assembly into a head-to-head double hexamer, Forms ATPase active sites at clefts between dimer interfaces, with one subunit contributing the P loop (a series of loops connecting adjacent parallel beta-strands), while the adjoining subunit contributes the lid, positioned C terminal to the P-loop domain. The P loop contains motifs involved in binding ATP (Walker A box) and orienting the nucleophilic water molecule (Walker B box), while the lid domain contains arginine finger motifs that contact the gamma-phosphate of ATP but only dimers of 7:3 and 4:7 appear to be active. Two single hexameric complexes are loaded onto double-stranded origin DNA to form a double hexameric ing-shaped, toroidal complex which uses ATP binding and hydrolysis to engage DNA within its central channel.. The MCM2-MCM5 interaction appears to be the gate that promotes the opening of the MCM2–7 complex. The isolated N-terminal domain of each subunit drives assembly into a head-to-head double hexamer, Forms ATPase active sites at clefts between dimer interfaces, with one subunit contributing the P loop (a series of loops connecting adjacent parallel beta-strands), while the adjoining subunit contributes the lid, positioned C terminal to the P-loop domain. The P loop contains motifs involved in binding ATP (Walker A box) and orienting the nucleophilic water molecule (Walker B box), while the lid domain contains arginine finger motifs that contact the gamma-phosphate of ATP but only dimers of 7:3 and 4:7 appear to be active.

Gene Ontology: DNA replication origin binding (GO:0003688); premeiotic DNA replication (GO:0006279); MCM complex (GO:0042555); single-stranded DNA binding (GO:0003697); DNA helicase activity (GO:0003678)